L-methionine biosynthesis via salvage pathway in Shewanella baltica (strain OS155 / ATCC BAA-1091)

Class: Amino-acid biosynthesis

Sub-pathway: S-methyl-5-thio-alpha-D-ribose 1-phosphate from S-methyl-5'-thioadenosine (hydrolase route)
Step 1 of 2: 5'-methylthioadenosine/S-adenosylhomocysteine nucleosidase, gene mtnN (Sbal_1176), UniProt A3D1T1, EC 3.2.2.9
  S-adenosyl-L-homocysteine + H2O = S-(5-deoxy-D-ribos-5-yl)-L-homocysteine + adenine [RHEA:17805]
  S-methyl-5'-thioadenosine + H2O = 5-(methylsulfanyl)-D-ribose + adenine [RHEA:13617]
  5'-deoxyadenosine + H2O => 5-deoxy-D-ribose + adenine [RHEA:29859]
  Function: Catalyzes the irreversible cleavage of the glycosidic bond in both 5'-methylthioadenosine (MTA) and S-adenosylhomocysteine (SAH/AdoHcy) to adenine and the corresponding thioribose, 5'-methylthioribose and S-ribosylhomocysteine, respectively. Also cleaves 5'-deoxyadenosine, a toxic by-product of radical S-adenosylmethionine (SAM) enzymes, into 5-deoxyribose and adenine.
  Evidence for the pathway: by sequence model

Sub-pathway: L-methionine from S-methyl-5-thio-alpha-D-ribose 1-phosphate
Step 3 of 6: Enolase-phosphatase E1, gene mtnC (Sbal_4264), UniProt A3DAG6, EC 3.1.3.77
  5-methylsulfanyl-2,3-dioxopentyl phosphate + H2O = 1,2-dihydroxy-5-(methylsulfanyl)pent-1-en-3-one + phosphate [RHEA:21700]
  Cofactors: Mg(2+)
  Evidence for the pathway: by sequence model
Step 4 of 6: Enolase-phosphatase E1, gene mtnC (Sbal_4264), UniProt A3DAG6, EC 3.1.3.77
  5-methylsulfanyl-2,3-dioxopentyl phosphate + H2O = 1,2-dihydroxy-5-(methylsulfanyl)pent-1-en-3-one + phosphate [RHEA:21700]
  Cofactors: Mg(2+)
  Function: Bifunctional enzyme that catalyzes the enolization of 2,3-diketo-5-methylthiopentyl-1-phosphate (DK-MTP-1-P) into the intermediate 2-hydroxy-3-keto-5-methylthiopentenyl-1-phosphate (HK-MTPenyl-1-P), which is then dephosphorylated to form the acireductone 1,2-dihydroxy-3-keto-5-methylthiopentene (DHK-MTPene).
  Evidence for the pathway: by sequence model
